6-deoxycathasterone + reduced [NADPH--hemoprotein reductase] + O2 = 6-deoxoteasterone + oxidized [NADPH--hemoprotein reductase] + H2O + H(+)
Rhea reaction RHEA:69811

Left side:
- 6-deoxycathasterone: CHEBI:20714; formula C28H50O2, charge 0; SMILES CC(C)[C@H](C)C[C@H](O)[C@@H](C)[C@H]1CC[C@H]2[C@@H]3CC[C@H]4C[C@@H](O)CC[C@]4(C)[C@H]3CC[C@]12C
- reduced [NADPH--hemoprotein reductase]: GENERIC:11964; reactive part FMNH2 (CHEBI:57618)
- O2 [dioxygen]: CHEBI:15379; formula O2, charge 0; SMILES O=O
Right side:
- 6-deoxoteasterone: CHEBI:20716; formula C28H50O3, charge 0; SMILES CC(C)[C@H](C)[C@@H](O)[C@H](O)[C@@H](C)[C@H]1CC[C@H]2[C@@H]3CC[C@H]4C[C@@H](O)CC[C@]4(C)[C@H]3CC[C@]12C
- oxidized [NADPH--hemoprotein reductase]: GENERIC:11965; reactive part FMN (CHEBI:58210)
- H2O [water]: CHEBI:15377; formula H2O, charge 0; SMILES O
- H(+) [hydron]: CHEBI:15378; formula H, charge 1; SMILES [H+]
Reaction SMILES (left to right): [H][C@@]12CC[C@]3([H])[C@]([H])(CC[C@@]4(C)[C@@]3([H])CC[C@]4([H])[C@H](C)[C@@H](O)C[C@@H](C)C(C)C)[C@@]1(C)CC[C@H](O)C2.CC1=C(C)C=C2C(=C1)NC1=C(NC(=O)NC1=O)N2C[C@H](O)[C@H](O)[C@H](O)COP(=O)([O-])[O-].O=O>>[H][C@@]12CC[C@]3([H])[C@]([H])(CC[C@@]4(C)[C@@]3([H])CC[C@]4([H])[C@H](C)[C@@H](O)[C@H](O)[C@@H](C)C(C)C)[C@@]1(C)CC[C@H](O)C2.CC1=C(C)C=C2C(=C1)/N=C1/C(=O)[N-]C(=O)N=C1N2C[C@H](O)[C@H](O)[C@H](O)COP(=O)([O-])[O-].[H]O[H].[H+]
Status: approved, chemically balanced.
Cross-references: MetaCyc RXN-774; KEGG R07448

Enzymes curated in Swiss-Prot (1 proteins, 1 organisms):
- Brachypodium distachyon (Purple false brome) (Trachynia distachya): CYP90D2, Cytochrome P450 90D2 (I1HL09; physiological direction left-to-right; experimental; PMID:32146811)

Literature: PMID:17138693
